MNXR178185: PHOQ-RXN.c

Reaction: ATP (MNXM3) + PHOQ-MONOMER (MNXM589174) = ADP (MNXM40333) + PHOSPHO-PHOQ (MNXM680542)
Not balanced or not checked.
Compounds:
- ATP (MNXM3; chebi:30616), C10H12N5O13P3, charge -4, SMILES NC1=NC=NC2=C1N=CN2[C@@H]1O[C@H](COP(=O)([O-])OP(=O)([O-])OP(=O)([O-])[O-])[C@@H](O)[C@H]1O
- PHOQ-MONOMER (MNXM589174; seedM:cpd29481)
- ADP (MNXM40333; chebi:456216), C10H12N5O10P2, charge -3, SMILES NC1=NC=NC2=C1N=CN2[C@@H]1O[C@H](COP(=O)([O-])OP(=O)([O-])[O-])[C@@H](O)[C@H]1O
- PHOSPHO-PHOQ (MNXM680542; seedM:cpd29516)

The same reaction in each source database:
- ModelSEED rxn28065 (PHOQ-RXN.c): ATP + PHOQ-MONOMER = ADP + PHOSPHO-PHOQ
